Pathway figure: Metformin combined with Abs or small molecular inhibitors in cancer treatment
Paper: Novel application of metformin combined with targeted drugs on anticancer treatment. Jun Deng, et al. Cancer Sci. 2019 Jan;110(1):23-30. PMC6317954, F4
Candidate Homo sapiens genes, from OCR of the figure and alias matching: IGF1, EGFR, MTOR
Candidate Mus musculus genes, from OCR of the figure and alias matching: Egfr, ras, Mtor, Apk

Caption: Mechanisms of metformin combined with Abs or small molecular inhibitors in cancer treatment. Metformin activates the adenosine monophosphate activated protein kinase (AMPK) pathway, eventually causing inhibition of the mTOR pathway. Metformin also indirectly reduces Akt activation, through insulin‐mediated insulin receptor (IR) and the insulin‐like growth factor‐1 receptor (IGF‐1R)/IR hybrid which activates the PI3/Akt/mTOR and RAS/RAF/MAPK/ERK pathways. These pathways are also inactivated by Abs or small molecule inhibitors. Thus, metformin shows synergy with targeted drugs to reduce protein synthesis and cellular proliferation. EGFR, epidermal growth factor receptor; HER2, human epidermal growth factor receptor 2; IGF‐1, insulin‐like growth factor‐1; IRS, insulin/insulin‐like growth factor‐1 receptor substrate; Shc, Src homology 2/alpha‐collagen related protein; VEGFR, vascular endothelial growth factor receptor
